Regulon: FruR regulon
Organism: Thermotoga sp. RQ2
Source: RegPrecise 3
Regulator type: Transcription factor
Regulation mode: repressor
Size: 6 genes in 1 operons
Method: comparative genomics reconstruction; positions are relative to the first gene's start codon
Biological process: Fructose utilization
Effector: Fructose-1-phosphate
Regulator family: DeoR
Regulator locus tag: TRQ2_0642
Regulog: FruR - Thermotogales

Regulated operons:
- fruR-fruK-fruB-fruA-ptsH-ptsI. Site: ATCACAATATGTCATAATCAATCATAAAGCGATCACAA at -62 (score 4.2). Genes: fruR (TRQ2_0642): Predicted regulator of fructose utilization, DeoR family; fruK (TRQ2_0641): 1-phosphofructokinase (EC 2.7.1.56); fruB (TRQ2_0640): PTS system, fructose-specific IIA component (EC 2.7.1.69); fruA (TRQ2_0639): PTS system, fructose-specific IIB component (EC 2.7.1.69) / PTS system, fructose-specific IIC component (EC 2.7.1.69); ptsH (TRQ2_0638): Phosphotransferase system, phosphocarrier protein HPr; ptsI (TRQ2_0637): Phosphoenolpyruvate-protein phosphotransferase of PTS system (EC 2.7.3.9).
